MIBiG BGC0002533: piscibactin

Organism: Photobacterium damselae subsp. piscicida DI21 (NCBI taxon 1200302)
Biosynthetic class: NRPS, Type I; PKS
Locus: KP100338.1, positions 6411-41636. Evidence linking the locus to the compound: Knock-out studies
Annotation: completeness unknown, quality questionable.

Compounds
- piscibactin: SMILES C[C@@]1(CSC(=N1)C[C@@H]([C@@H]2CS[C@@H](N2)[C@H]3CSC(=N3)C4=CC=CC=C4O)O)C(=O)O; bioactivity: siderophore; database ids npatlas:NPA006148

Genes, in cluster order
- AKQ52526.1: DAHP synthase
- AraC1 (AKQ52527.1): Putative AraC transcriptional regulator. predicted role: regulatory
- AraC2 (AKQ52528.1): Putative AraC transcriptional regulator. predicted role: regulatory
- frpA (AKQ52529.1): TonB-dependent receptor. predicted role: transport
- Irp8 (AKQ52530.1): Major facilitator superfamily protein. predicted role: transport
- irp2 (AKQ52531.1): nonribosomal peptide synthetase. predicted role: biosynthetic; domain order Heterocyclization - AMP-binding - PCP - Heterocyclization - PCP
- irp1 (AKQ52532.1): nonribosomal peptide synthetase. predicted role: biosynthetic; domain order PKS_KS(Hybrid-KS) - PKS_AT - PKS_KR - PP-binding - Heterocyclization - cMT - PCP - PP-binding - Heterocyclization - AMP-binding - PCP - Thioesterase
- irp3 (AKQ52533.1): Putative reductase component. predicted role: other
- irp4 (AKQ52534.1): Thioesterase protein. predicted role: biosynthetic, additional; domain order Thioesterase
- irp9 (AKQ52535.1): Anthranilate synthase. predicted role: biosynthetic; domains SalSyn
- irp5 (AKQ52536.1): 2,3-dihydroxybenzoate-AMP ligase. predicted role: biosynthetic, additional; domain order AMP-binding
- AKQ52537.1: ABC transporter ATP-binding protein. predicted role: transport
- AKQ52538.1: Hypothetical protein. predicted role: transport
- AKQ52539.1: Transposase OrfB
- AKQ52540.1: Transposase OrfA
- entD (AKQ52541.1): 4'-phosphopantetheinyl transferase. predicted role: biosynthetic, additional

References: PMID 26092457, doi:10.3389/fmicb.2018.01766